[histone H3]-lysine(27) N-methyltransferase
Rhea reaction RHEA:60296

Enzyme classification: EC 2.1.1.369, [histone H3]-lysine(27) N-methyltransferase
Equation: L-lysyl(27)-[histone H3] + S-adenosyl-L-methionine = N(6)-methyl-L-lysyl(27)-[histone H3] + S-adenosyl-L-homocysteine + H(+)
Left side:
- L-lysyl(27)-[histone H3]: GENERIC:15548; reactive part L-lysine residue (CHEBI:29969, position 27)
- S-adenosyl-L-methionine [S-adenosyl-L-methionine zwitterion]: CHEBI:59789; formula C15H23N6O5S, charge 1; SMILES C[S+](CC[C@H]([NH3+])C(=O)[O-])C[C@H]1O[C@@H](n2cnc3c(N)ncnc32)[C@H](O)[C@@H]1O
Right side:
- N(6)-methyl-L-lysyl(27)-[histone H3]: GENERIC:15544; reactive part N(6)-methyl-L-lysine residue (CHEBI:61929, position 27)
- S-adenosyl-L-homocysteine [S-adenosyl-L-homocysteine zwitterion]: CHEBI:57856; formula C14H20N6O5S, charge 0; SMILES Nc1ncnc2c1ncn2[C@@H]1O[C@H](CSCC[C@H]([NH3+])C(=O)[O-])[C@@H](O)[C@H]1O
- H(+) [hydron]: CHEBI:15378; formula H, charge 1; SMILES [H+]
Reaction SMILES (left to right): *N[C@@H](CCCC[NH3+])C(*)=O.C[S+](CC[C@H]([NH3+])C(=O)[O-])C[C@H]1O[C@@H](N2C=NC3=C2N=CN=C3N)[C@H](O)[C@@H]1O>>*N[C@@H](CCCC[NH2+]C)C(*)=O.NC1=NC=NC2=C1N=CN2[C@@H]1O[C@H](CSCC[C@H]([NH3+])C(=O)[O-])[C@@H](O)[C@H]1O.[H+]
Status: approved, chemically balanced.
Gene Ontology function: GO:0140953 histone H3K27 monomethyltransferase activity
Cross-references: MetaCyc RXN-20600
Comment: RHEA:60296 part of RHEA:60292 RHEA:60296 part of RHEA:64452
Specific form of: L-lysyl-[histone] + S-adenosyl-L-methionine = N(6)-methyl-L-lysyl-[histone] + S-adenosyl-L-homocysteine + H(+) (RHEA:10024)

Enzymes curated in Swiss-Prot (4 proteins, 3 organisms):
- Arabidopsis thaliana (Mouse-ear cress): ATXR5, Histone-lysine N-methyltransferase ATXR5 (Q8VZJ1; experimental; PMID:19503079, PMID:35298257); ATXR6, Histone-lysine N-methyltransferase ATXR6 (Q9FNE9; experimental; PMID:19503079, PMID:35298257)
- Nicotiana tabacum (Common tobacco): SUVH1, Histone-lysine N-methyltransferase, H3 lysine-9 specific SUVH1 (Q93YF5; curator inference; PMID:15546353)
- Ricinus communis (Castor bean): ATXR5, Probable Histone-lysine N-methyltransferase ATXR5 (B9RU15; by similarity)

Literature: PMID:21317239, PMID:15231737, PMID:16682010, PMID:12435631, PMID:19503079, PMID:19026780, PMID:12351676, PMID:17200670
